Pathway figure: Pathway for the synthesis of ergosterol, showing sites for inhibition by statins and azoles
Paper: Candida glabrata, Friend and Foe. Phyllix Tam, et al. J Fungi (Basel). 2015 Sep;1(2):277-292. PMC5753114, F2
